A KEGG ortholog group

[Reactions catalysed]
  Sedoheptulose 7-phosphate + D-Glyceraldehyde 3-phosphate <=> D-Erythrose 4-phosphate + beta-D-Fructose 6-phosphate (R01827)
  Sedoheptulose 7-phosphate + D-Glyceraldehyde 3-phosphate <=> D-Erythrose 4-phosphate + D-Fructose 6-phosphate (R08575)

[Pathways]
  Pentose phosphate pathway (map00030)
  Carbon fixation in photosynthetic organisms (map00710)
  Metabolic pathways (map01100)
  Biosynthesis of secondary metabolites (map01110)
  Microbial metabolism in diverse environments (map01120)
  Carbon metabolism (map01200)
  Biosynthesis of amino acids (map01230)

[Modules]
  Pentose phosphate pathway (Pentose phosphate cycle) (M00004)
  Pentose phosphate pathway, non-oxidative phase, fructose-6P => ribose-5P (M00007)
  Reductive pentose phosphate cycle (Calvin cycle) (M00165)

[Diseases]
  Transaldolase deficiency (H01189)

[Functional classification]
  Enzymes > 2. Transferases > 2.2  Transferring aldehyde or ketonic groups > 2.2.1  Transketolases and transaldolases > 2.2.1.2  this ortholog

Name of this ortholog: transaldolase
KEGG ortholog K00616
Symbol: TALDO1, talB, talA
EC: 2.2.1.2

[Genes in model organisms]
  Homo sapiens (human): TALDO1
  Mus musculus (house mouse): Taldo1
  Drosophila melanogaster (fruit fly): Taldo
  Caenorhabditis elegans (nematode): tald-1
  Saccharomyces cerevisiae (budding yeast): NQM1, TAL1
  Arabidopsis thaliana (thale cress): AT1G12230, TRA2
  Escherichia coli K-12 MG1655: talB, talA
  Bacillus subtilis subsp. subtilis 168: ywjH
  Rattus norvegicus (rat): Taldo1
  Danio rerio (zebrafish): taldo1
  Schizosaccharomyces pombe (fission yeast): tal1
  Oryza sativa japonica (Japanese rice): 4327239, 4344683
  Mycobacterium tuberculosis H37Rv: tal
  Pseudomonas aeruginosa PAO1: tal
  Synechocystis sp. PCC 6803: talB

[Cross-references]
  COG: COG0176
  GO: 0004801

[References]
  Banki K et al. Cloning and expression of the human gene for transaldolase. A novel highly repetitive element constitutes an integral part of the coding sequence. J Biol Chem 269:2847-51 (1994) PMID:8300619
  Sprenger GA et al. Transaldolase B of Escherichia coli K-12: cloning of its gene, talB, and characterization of the enzyme from recombinant strains. J Bacteriol 177:5930-6 (1995) PMID:7592346
